Automatic matches of the figure's words to Homo sapiens gene names (unchecked): APP, DCC, SRC

Caption: (A) In the amyloidogenic pathway, APP is first cleaved by β-secretase (β-sec, BACE), leading to a secreted ectodomain, sAPPβ and a membrane bound fragment, C99. C99 is subsequently cleaved by γ-secretase (γ-sec), generating the APP intracellular domain (AICD) and Aβ, prone to aggregation. In the non-amyloidogenic pathway, α-secretase (α-sec, ADAMs) cleaves APP to generate the secreted sAPPα and membrane bound C83 fragment. Then C83 is cleaved by γ-secretase, yielding the P3 fragment and the AICD.(B) Upon ligand binding, Notch is cleaved by ADAM, releasing the extracellular domain, leaving a membrane-tethered “stub”. This stub is the substrate of γ-secretase, which releases the Notch intracellular domain (NICD) from the membrane, allowing it to translocate to the nucleus where it acts as a transcriptional regulator.(C–E) Sequential processing of DCC. (C) DCC is cleaved by metalloprotease that leads to “shedding” of the ectodomain segment, generating a membrane-tethered DCC stub. Following γ-secretase cleavage, DCC-ICD is released from the membrane. (D) Inhibition of metalloprotease cleavage increases the level of full-length DCC receptor on the membrane. (E) Blocking γ-secretase activity leads to the accumulation of DCC stubs, which form a heterogeneous receptor complex with full-length DCC and are able to signal Netrin attraction.(F) Synaptic activity induces sequential processing of EphA4 by metalloprotease and γ-secretase. The protease-generated EphA4 intracellular domain (EICD) can enhance the formation of dendritic spines by activating the Rac signaling pathway.(G) EphB stimulates a metalloprotease cleavage of Ephrin-B2, producing a carboxy-terminal fragment that is further processed by γ-secretase to produce Ephrin-B2/CTF2. This fragment can activate Src-family kinases, contributing to reverse signaling. Likewise, EphB2 receptor is also sequentially processed by metalloprotease and γ-secretase.(H) Following cleavage of Robo by Kuz, Robo “stub” is eliminated by γ-secretase in cancer cells. Nevertheless, it is unclear whether γ-secretase cleavage of Robo also occurs in neurons, because Robo stubs have never been detected in PS1 mutants (Bai and Pfaff, unpublished observations).
Paper: Protease Regulation: The Yin and Yang of neural development and disease. Ge Bai, et al. Neuron. ;72(1):9-21. PMC3221598, F3
Pathway figure: Protease Regulation: The Yin and Yang of neural development and disease
